chondroitin sulfate biosynthesis (MetaCyc pathway; reactions matched in BKMS-react)

- chondroitin 6-sulfotransferase (EC 2.8.2.17) [Homo sapiens CHST3, CHST7; Mus musculus Chst3, Chst7]; N-acetylgalactosamine 4-sulfate 6-O-sulfotransferase (EC 2.8.2.33) [Homo sapiens CHST15; Mus musculus Chst15]: 3'-phosphoadenylylsulfate + chondroitin 4-sulfate = adenosine 3',5'-bisphosphate + chondroitin 4,6-bissulfate
   note: natural substrates
   ids: MetaCyc RXN-7954; SABIO-RK 13290; BRENDA BS360242,BS375843,BS424533,BS452498
- chondroitin 4-sulfotransferase (EC 2.8.2.5) [Homo sapiens CHST11, CHST12, CHST13; Mus musculus Chst11, Chst12]: chondroitin-[core protein] + 3'-phosphoadenylyl-sulfate = [chondroitin-sulfate] containing 4-O-sulfo-N-acetylgalactosamine + adenosine 3,5'-bisphosphate + H+
   note: natural substrates, generic, polymer, protein
   ids: MetaCyc CHONDROITIN-4-SULFOTRANSFERASE-RXN
- chondroitin 6-sulfotransferase (EC 2.8.2.17) [Homo sapiens CHST3, CHST7; Mus musculus Chst3, Chst7]: 3'-phosphoadenylyl-sulfate + chondroitin-[core protein] = adenosine 3,5'-bisphosphate + [chondroitin-sulfate] containing 6-O-sulfo-N-acetylgalactosamine + H+
   note: natural substrates, generic, polymer, protein
   ids: MetaCyc CHONDROITIN-6-SULFOTRANSFERASE-RXN
-  (EC 2.8.2): chondroitin-[core protein] + 3'-phosphoadenylyl-sulfate = 2-O-sulfo-beta-D-glucuronate in [chondroitin] + adenosine 3,5'-bisphosphate + H+
   note: natural substrates, polymer, protein
   ids: MetaCyc RXN-11560
Gene names in square brackets are Swiss-Prot proteins with that EC number.